microRNA: hsa-miR-1298-3p
Species: Homo sapiens
Database: miRTarBase
Content: experimentally tested microRNA to target interactions; genes are those of the organism named

Weak evidence from HITS-CLIP, PMID 19536157 (5):
GRID1, HAUS2, RAB21, TMBIM4, TMEM132E-DT

Weak evidence from HITS-CLIP, PMID 23313552 (6):
GLUL, MED28, PTPDC1, RNF144B, TMPO, MOB3A

Weak evidence from HITS-CLIP, PMID 23824327 (9):
CCNF MYBPC1 PEX26 UFM1 PTPRE TIAL1 SBNO1 KIAA1210 SIRAL2

Weak evidence from PAR-CLIP, PMID 20371350 (3):
YTHDF1, P2RX3, BBS10

Weak evidence from PAR-CLIP, PMID 21572407 (4):
PURB TRIM4 PPP1R1A MAT2A

Weak evidence from PAR-CLIP, PMID 22012620 (4):
SPA17, TMEM86A, TRIM71, TXNIP

Weak evidence from PAR-CLIP, PMID 22100165 (2):
OR2A4 SRGAP2

Weak evidence from PAR-CLIP, PMID 22291592 (1):
GRK6

Weak evidence from PAR-CLIP, PMID 23446348 (3):
- MRGBP (MRG domain binding protein)
- PHF19 (PHD finger protein 19)
- PPP1R9B (protein phosphatase 1 regulatory subunit 9B)

Weak evidence from PAR-CLIP, PMID 23592263 (7):
- YOD1 (YOD1 deubiquitinase)
- CENPN (centromere protein N)
- G6PC1 (glucose-6-phosphatase catalytic subunit 1)
- TMTC3 (transmembrane O-mannosyltransferase targeting cadherins 3)
- NUP133 (nucleoporin 133)
- LIX1L (limb and CNS expressed 1 like)
- MRI1 (methylthioribose-1-phosphate isomerase 1)

Weak evidence from PAR-CLIP, PMID 24398324 (1):
ZNF385A

Weak evidence from PAR-CLIP, PMID 26701625 (3):
- AGO2 (argonaute RISC catalytic component 2)
- RUSF1 (RUS family member 1)
- ZNF251 (zinc finger protein 251)

Weak evidence from PAR-CLIP, PMID 27292025 (2):
- CRCP (CGRP receptor component)
- GPRC5C (G protein-coupled receptor class C group 5 member C)
